Lig_IV - XRCC4 (Ligase_4 - XRCC4)
Signalling relations curated in SPIKE. Organism: Homo sapiens.
The complex functions in DNA double-strand break (DSB) repair through nonhomologous end joining (NHEJ).

Complex with members: XRCC4, LIG4
Upstream: DNA-PK activates (+) Lig_IV - XRCC4 by phosphorylation, acting on LIG4 [Wang 2004, PMID 15194694]
Upstream: DCLRE1C activates (+) Lig_IV - XRCC4 by phosphorylation, acting on XRCC4 [Drouet 2006, PMID 16857680]
Upstream: Ku heterodimer (Ku-70-ku-80) activates (+) Lig_IV - XRCC4 by physical interaction, acting on LIG4 [Mari 2006, PMID 17124166]